Llgl1 (MGI:MGI:102682)
Organism: Mus musculus
Type: Gene Ontology causal activity model

Annotated activities:
- Llgl1 acts causally upstream of or within maintenance of apical/basal cell polarity (occurs in corpus striatum; occurs in CNS neuron (sensu Vertebrata)) [mutant phenotype: PMID 15037549]
Other statements:
- Llgl1 (located in basolateral plasma membrane (part of early embryo)) [direct assay: PMID 22333836]
- Llgl1 (located in cytoplasm (part of CNS neuron (sensu Vertebrata); part of corpus striatum)) [direct assay: PMID 15037549]